chromic chloride
Rattus norvegicus, Comparative Toxicogenomics Database, MeSH C022990

Chromic chloride results in increased activity of protein:
- Cat, Gsr (PMID 21888059)

Chromic chloride results in increased expression of mRNA:
- Insr (PMID 19283340)

Chromic chloride results in decreased activity of protein:
- Serpina1 (PMID 12122574)

Chromic chloride results in decreased expression of mRNA:
- Ubc (PMID 20013160)

Interactions in context:
- chromic chloride promotes the reaction [INS1 protein results in increased expression of IGF1 mRNA] (PMID 20013160)
- chromic chloride promotes the reaction [INS1 protein results in decreased expression of UBC mRNA] (PMID 20013160)

Effects on cell and tissue processes:
- [Niacin co-treated with chromic chloride] inhibits the reaction [[Cholic Acid co-treated with Cholesterol co-treated with Sunflower Oil] results in increased membrane lipid catabolic process], in Kidney (PMID 17124636)
